Reaction: 3 NADH + 3 O2 + Heme <-> 3 NAD+ + 3 H2O + Fe2+ + Carbon monoxide + Biliverdin (SABIO-RK)
MetaNetX Reaction: MNXR131745

Bos taurus: heme oxygenase (EC 1.14.14.18), HMOX1 (Q5E9F2). Source: Purification and properties of bovine spleen heme oxygenase. Amino acid composition and sites of action of inhibitors of heme oxidation (PMID 6806282).
  Heme + NADH + O2 => Fe2+ + Carbon monoxide + NAD+ + Biliverdin + H2O; tissue spleen; pH 7.5, 37 °C; concentration(Heme) 2e-05 M, concentration(unknown compound) 0.1 to 0.2 mg/ml, Km(NADH) 0.002 M